Recon 2: CoA synthesis
Organism: Homo sapiens
20 reactions and 11 genes.

1. pantothenate kinase (PNTK), EC 2.7.1.33
   ATP + (R)-Pantothenate => ADP + H+ + D-4'-Phosphopantothenate  (cytosol)
   Genes: (PANK3) or (PANK2) or (PANK1) or (PANK1) or (PANK2) or (PANK1) or (PANK2) or (PANK2) or (PANK4)

2. phosphopantothenate-cysteine ligase (PPNCL3), EC 6.3.2, 6.3.2.5
   ATP + L-cysteine + D-4'-Phosphopantothenate => H+ + AMP + Diphosphate + N-((R)-4-Phosphopantothenoyl)-L-cysteine  (cytosol)
   Genes: PPCS

3. phosphopantothenoylcysteine decarboxylase (PPCDC), EC 4.1.1.36
   H+ + N-((R)-4-Phosphopantothenoyl)-L-cysteine => CO2 + Pantetheine 4'-phosphate  (cytosol)
   Genes: PPCDC
   Evidence: PMID 11923312

4. Phosphopantetheine adenylyltransferase (EC 2.7.7.3) (PTPAT)
   ATP + H+ + Pantetheine 4'-phosphate => Diphosphate + Dephospho-CoA  (cytosol)
   Genes: COASY

5. dephospho-CoA kinase (DPCOAK), EC 2.7.1.24
   ATP + Dephospho-CoA => ADP + H+ + CoA  (cytosol)
   Genes: COASY

6. Dephospho-CoA nucleotidohydrolase Pantothenate and CoA biosynthesis EC:3.6.1.9 (r0591)
   H2O + Dephospho-CoA <=> 2 H+ + AMP + Pantetheine 4'-phosphate  (cytosol)
   Genes: ENPP3 or ENPP1
   Evidence: PMID 11579996, 11946484

7. ATP:pantothenate 4-phosphotransferase Pantothenate and CoA biosynthesis EC:2.7.1.33 (r0578)
   ATP + pantetheine <=> ADP + H+ + Pantetheine 4'-phosphate  (cytosol)
   Genes: PANK3 or PANK2 or PANK1 or PANK4
   Evidence: PMID 13163064, 15105273, 15659606

8. (R)-4-Phosphopantothenate:L-cysteine ligase EC:6.3.2.5 (r0671)
   L-cysteine + CTP + D-4'-Phosphopantothenate => H+ + Diphosphate + CMP + N-((R)-4-Phosphopantothenoyl)-L-cysteine  (cytosol)
   Genes: PPCS
   Evidence: PMID 11923312, 12906824, 15893380

9. pantothenate kinase (mitochondrial) (PNTKm), EC 2.7.1.33
   ATP + (R)-Pantothenate => H+ + ADP + D-4'-Phosphopantothenate  (mitochondrion)
   Genes: PANK2
   Evidence: PMID 11479594, 11923312, 12554685
   Note: IT based on In Hoertnagel et al, 2003, Human Mol. genetics, 12(3), 321-327,

10. ATP:pantothenate 4-phosphotransferase Pantothenate and CoA biosynthesis EC:2.7.1.33 (r0579)
   ATP + pantetheine => H+ + ADP + Pantetheine 4'-phosphate  (mitochondrion)
   Genes: PANK3 or PANK2 or PANK1 or PANK4
   Evidence: PMID 13163064, 15105273, 15659606

11. ATP:pantetheine-4-phosphate adenylyltransferase Pantothenate and CoA biosynthesis EC:2.7.7.3 (r0590)
   H+ + ATP + Pantetheine 4'-phosphate => Diphosphate + Dephospho-CoA  (mitochondrion)
   Genes: COASY
   Evidence: PMID 11923312, 11994049, 13163064, 15893380

12. ATP:dephospho-CoA 3-phosphotransferase Pantothenate and CoA biosynthesis EC:2.7.1.24 (r0033)
   ATP + Dephospho-CoA => H+ + CoA + ADP  (mitochondrion)
   Genes: COASY
   Evidence: PMID 11923312, 11994049, 13163064, 15893380

13. N-[(R)-4-Phosphopantothenoyl]-L-cysteine carboxy-lyase Pantothenate and CoA biosynthesis EC:4.1.1.36 (r0614)
   H+ + N-((R)-4-Phosphopantothenoyl)-L-cysteine <=> CO2 + Pantetheine 4'-phosphate  (mitochondrion)
   Genes: PPCDC
   Evidence: PMID 11923312, 13630913, 15893380, 4459135, 6061681

14. [Acyl-carrier-protein] 4-pantetheine-phosphohydrolase Pantothenate and CoA biosynthesis EC:3.1.4.14 (r1430)
   Pantetheine 4'-phosphate + mitoApo-ACP => H2O + mitoACP  (mitochondrion)
   Evidence: PMID 5553404, 5671058 Closed in the default model.

15. N-((R)-Pantothenoyl)-L-cysteine carboxy-lyase Pantothenate and CoA biosynthesis EC:4.1.1.30 (r0580)
   H+ + N-[(R)-pantothenoyl]-L-cysteinate => CO2 + pantetheine  (cytosol)
   Evidence: PMID 13163064

16. 3-hydroxyisobutyryl-CoA hydrolase beta-Alanine metabolism / Propanoate metabolism EC:3.1.2.4 (r0596)
   H2O + 3-hydroxypropanoyl-CoA(4-) => H+ + CoA + 3-hydroxypropionate  (mitochondrion)
   Genes: HIBCH
   Evidence: PMID 10989434, 8188708, 8824301

17. Pyrophasphatase (dephospho-CoA, extracellular) (DPCOAPPe), EC 3.6.1.9
   H2O + Dephospho-CoA => 2 H+ + AMP + Pantetheine 4'-phosphate  (extracellular space)

18. Phosphatase, Extracellular (PAN4PPe), EC 3.1.3.-
   H2O + Pantetheine 4'-phosphate => phosphate + pantetheine  (extracellular space)

19. [Acyl-carrier-protein] 4-pantetheine-phosphohydrolase Pantothenate and CoA biosynthesis EC:3.1.4.14 (r0366)
   H2O + acyl carrier protein => Pantetheine 4'-phosphate + Apo-ACP  (cytosol)
   Evidence: PMID 220505, 5671058 Closed in the default model.

20. CoA:apo-[acyl-carrier-protein] pantetheinephosphotransferase Pantothenate and CoA biosynthesis EC:2.7.8.7 (r0368)
   CoA + Apo-ACP => adenosine 3',5'-bismonophosphate(4-) + acyl carrier protein  (cytosol)
   Genes: AASDHPPT
   Evidence: PMID 12815048, 4561013 Closed in the default model.